probable transporter (PA0809)

Organism: Pseudomonas aeruginosa PAO1
Location: Cytoplasmic Membrane
General function: transport
Specific function: transporter activity